Organism: Rattus norvegicus
Source: miRTarBase
Content: experimentally tested microRNA to target interactions; genes are those of the organism named

Repressed targets with strong evidence (4):
- Timp3 (TIMP metallopeptidase inhibitor 3): qRT-PCR, Western blot; PMID 25484256
- Bcl2l11 (Bcl2-like 11): Immunoblot, Luciferase reporter assay, qRT-PCR, Reporter assay (site GAACCCAGCGUAUGUAGC); PMID 19438724
- Cdkn1b (cyclin-dependent kinase inhibitor 1B): qRT-PCR, Luciferase reporter assay, Western blot (site CUCUAAAAGCAUUGGAUGUAGCA, UUUUUAUCUUUUACUAUGUAGCA); PMID 19150885
- Cdkn1c (cyclin-dependent kinase inhibitor 1C): qRT-PCR, Luciferase reporter assay, Western blot (site UGGGACCUUUCAUUCAUGUAGCA); PMID 19150885

microRNA: rno-miR-222-3p
